Text mining of the figure suggests these Homo sapiens genes: TRAF6, IRF3, TRAF3, IRF7, IRAK4

Caption: Toll‐like receptor signaling pathways. TLR2/6 and 4 localize in the cell membrane, and TLR3, TLR7/8, and 9 localize in the endosome surface. Activation of two major adaptive downstream proteins, MYS88 and TRIF, leads to production of pro‐inflammatory cytokines and IFN I. Activation of TRIF induces activation of TRAF3, which activates IRF3 and leads to production of IFN I. MYD88 induces activation of TRAF6 in TLR2/6 as well as TLR4 pathway but leads to activation of IRAK4 and indirectly TRAF6 and TRAF3 in TLR7/9 and TLR9 pathway. Activation of NF‐kB signaling through TRAF6 increases production of pro‐inflammatory cytokines and activation of IRF7 leads to production of IFN I. dsRNA, double strand RNA; IFN I, interferon type 1; LPS, lipopolysaccharides; MYD88, myeloid differentiation primary response 88; NF‐kB, nuclear factor k‐light‐chain‐enhancer; ssRNA, single strand RNA; TRAF, tumor necrosis factor receptor‐associated factor; TRIF, TIR‐domain‐containing adapter‐inducing interferon‐β
Paper: Role of Toll‐like receptors in the pathogenesis of COVID‐19. Shaghayegh Khanmohammadi, et al. J Med Virol. 2021 Feb 9 ;93(5):2735-2739. PMC8014260, F1
Pathway figure: Toll‐like receptors in the pathogenesis of COVID‐19
